EC 1.6.2.4: NADPH-hemoprotein reductase (BRENDA) (part 1 of 12)
Synonyms: aldehyde reductase (NADPH-dependent), CPR, CPR1, CPR2, CYPOR, cytochrome c reductase (reduced nicotinamide adenine dinucleotide phosphate, NADPH, NADPH-dependent), cytochrome P450 NADPH reductase, cytochrome P450 oxidoreductase, cytochrome P450 reductase, cytochrome P450-diflavin reductase, dihydroxynicotinamide adenine dinucleotide phosphate-cytochrome c reductase, EC 1.6.99.2, FAD-cytochrome c reductase, ferrihemprotein P450 reductase, flavocytochrome P450 BM3, NAD(P)H cytochrome P450 reductase, NADP-cytochrome c reductase, NADP-cytochrome P-450 reductase, NADP-cytochrome reductase, NADPH cytochrome P450 reductase, NADPH dependent cytochrome P450 reductase, NADPH P450 oxidoreductase, NADPH P450 reductase, NADPH-CPR, NADPH-CYP reductase, NADPH-cytochrome c oxidoreductase, NADPH-cytochrome c reductase, NADPH-cytochrome p-450 reductase, NADPH-cytochrome P450 (CYP) oxidoreductase, NADPH-cytochrome P450 oxidoreductase, NADPH-cytochrome P450 reductase, NADPH-dependent cytochrome c reductase, NADPH-dependent cytochrome P450 reductase, NADPH-dependent P450 reductase, NADPH-ferricytochrome c oxidoreductase, NADPH-ferrihemoprotein reductase, NADPH-P450 reductase, NADPH: cytochrome P450 oxidoreductase, NADPH: cytochrome P450 reductase, NADPH:CYP oxidoreductase, NADPH:cytochrome P450 oxidoreductase, NADPH:cytochrome P450 reductase, NADPH:ferrihemoprotein oxidoreductase, neotetrazolin reductase, NPR, P-450 reductase, P450 BM3, P450 oxidoreductase, P450 Red, P450 reductase, P450R, P450REd, POR, RedA, reduced nicotinamide adenine dinucleotide phosphate-cytochrome c reductase, reductase, cytochrome c (reduced nicotinamide adenine dinucleotide phosphate), SbCPR2, TcCPR-A, TcCPR-B, TcCPR-C, TPNH-cytochrome c reductase, TPNH2 cytochrome c reductase, WsCPR1, WsCPR2
MetaCyc pathways: 2,4,6-trinitrotoluene degradation

Protein in Rattus norvegicus: Sprague-Dawley strain [Kurzban 1990, Vibet 1990, Shephard 1983, Crankshaw 1979, Teschke 1974, Betz 1974, Omura 1970, Gut 1985, Lindeskog 1986, McGuire 1998]; studied in [Benveniste 1989, Ardies 1987, Yasukochi 1976a, Masters 1975, Cooper 1980, Yasukochi 1976b, Erecinska 1975, Dialameh 1978, Shen 1989, Kutty 1987, Bonina 2005, Yim 2006, Cherala 2007, Yao 2008, Yim 2008, Hall 2009, Huber III 2009, Kim 2009, Guengerich 2009, Grinkova 2010, Jang 2010, Laursen 2011, Gray 2010, Iyanagi 2012, Kenaan 2011]; studied in [Shinkai 2016, Huang 2015a]; Wistar strain [Takahashi 1986, Golf 1974, Hara 1985, Balvers 1993]; albino animals [Zimmermann 1978]; Por (P00388) [Shen 2000, Mast 2009, Hamdane 2009, Inaoka 2008, Flueck 2009, Dai 2015, Nemeikaite-Ceniene 2020, Park 2017]; recombinant [Vatsis 2005, Higashimoto 2006, Huber 2007, Wang 2008]; Por (P00388) (recombinant) [Higashimoto 2008]; Por (P00388) (gene 147CC514) [Xia 2011]
Reaction and mechanism in Rattus norvegicus: NADPH + oxidized hemoprotein = NADP+ + reduced hemoprotein + H+ (catalytic cycle and the rate-limiting step, which is at or after the introduction of the second electron from the reductase to the heme iron) [Iyanagi 2012]
Natural substrates and products in Rattus norvegicus: detoxification of drugs, inactivation of procarcinogens [Shephard 1983]; monooxygenase system composed of cytochrome P-450, NADPH-cytochrome c reductase, phospholipids [Shephard 1983]; microsomal heme oxygenase system composed of heme oxygenase and NADPH-cytochrome c reductase catalyzes the oxidative degradation of heme to biliverdin, essential role in the physiological heme catabolism [Kutty 1987]; 2 ferricytochrome c + NADPH -> 2 ferrocytochrome c + NADP+ + H+ (NADPH-cytochrome P450 reductase is a unique universal donor of electrons to practically all known microsomal cytochrome P450s and one of the most important components of the monooxygenase system) [Bonina 2005]; the presence of NADPH-cytochrome P450 reductase prevents heme oxygenase-1 from acetylation of lysine residues, Lys149 and Lys153, located in the F-helix. The heme degradation activity of the fully acetylated heme oxygenase-1 in the NADPH/NADPH-cytochrome P450 reductase-supported system is significantly reduced, whereas almost no inactivation is detected in heme oxygenase-1 in the presence of NADPH-cytochrome P450 reductase, which prevents acetylation of Lys149 and Lys153 [Higashimoto 2008]; the C-terminal 23 amino acids of heme oxygenase-1 play an important role in the interaction between heme oxygenase-1 and NADPH cytochrome P450 reductase, enhancing the conversion of hemin to biliverdin [Huber 2007]; 2 ferricytochrome P450 + NADPH -> 2 ferrocytochrome P450 + NADP+ + H+ [Grinkova 2010, Jang 2010, Flueck 2009]; NADPH + H+ + cytochrome c -> NADP+ + reduced cytochrome c [Kenaan 2011, Xia 2011]
Substrates and products in Rattus norvegicus: 2 ferricytochrome c + NADPH -> 2 ferrocytochrome c + NADP+ + H+ [Kurzban 1990, Vibet 1990, Takahashi 1986, Zimmermann 1978, Teschke 1974, Gut 1985, Shen 2000, Kutty 1987, Bonina 2005, Higashimoto 2006, Yim 2008, Jang 2010, Gray 2010, Park 2017]; 2 ferricytochrome c + NADPH -> 2 ferrocytochrome c + NADP+ + H+ (additional electron acceptor: ferricyanide) [Benveniste 1989, Crankshaw 1979, Omura 1970, Hara 1985, Shen 1989]; 2 ferricytochrome c + NADPH -> 2 ferrocytochrome c + NADP+ + H+ (additional electron acceptor: 2,6-dichlorophenolindophenol) [Benveniste 1989, Crankshaw 1979, Golf 1974, Omura 1970]; 2 ferricytochrome c + NADPH -> 2 ferrocytochrome c + NADP+ + H+ (additional electron acceptor: cytochrome P450) [Ardies 1987, Masters 1975, Betz 1974, Golf 1974, Dialameh 1978, Balvers 1993, McGuire 1998]; NADPH + H+ + 4-nitroacetophenone <=> ? [Takahashi 1986]; NADPH + H+ + 4-nitrobenzaldehyde <=> ? [Takahashi 1986]; NADPH + H+ + benzalacetone <=> ? [Takahashi 1986]; NADPH + hexadecanal -> NADP+ + hexadecanol (brain, hexadecanal replaceable by p-nitroacetophenone, or p-pyridinecarboxaldehyde, benzalacetone or p-nitrobenzaldehyde) [Takahashi 1986]; NADPH + octanal -> NADP+ + octanol [Takahashi 1986]; 2 ferricytochrome c + NADPH -> 2 ferrocytochrome c + NADP+ + H+ (additional electron acceptor: neotetrazolium chloride) [Crankshaw 1979, Golf 1974]; N-demethylation of benzphetamine [Yasukochi 1976a, Teschke 1974]; as part of the microsomal ethanol-oxidizing system composed of NADPH-cytochrome c reductase, cytochrome P-450, phospholipids [Teschke 1974]; aniline hydroxylase [Teschke 1974]; N-demethylation of aminopyrine [Teschke 1974]; component of the electron transport chain required for activity of the 17,20-lyase in testis microsomes, removal of 2-carbon side chain from 17-position of 21-carbon steroids [Betz 1974]; 2 ferricytochrome c + NADPH -> 2 ferrocytochrome c + NADP+ + H+ (additional electron acceptor: benzoquinone) [Golf 1974]; 2 ferricytochrome c + NADPH -> 2 ferrocytochrome c + NADP+ + H+ (additional electron acceptor: vitamin K3) [Golf 1974]; involved in the reduction of testosterone [Golf 1974]; 2 ferricytochrome c + NADPH -> 2 ferrocytochrome c + NADP+ + H+ (additional electron acceptor: cytochrome b5) [Omura 1970]; 2 ferricytochrome c + NADPH -> 2 ferrocytochrome c + NADP+ + H+ (additional electron acceptor: formylated cytochrome c) [Erecinska 1975]; hydroxylation of benzo-a-pyrene, testosterone and progesterone [Dialameh 1978]
Substrates and products in Rattus norvegicus: O-dealkylation of pentoxyresorufin [Balvers 1993]; denitration of glyceryl trinitrate [McGuire 1998]; the enzyme also catalyzes the oxidative deformylation of a model xenobiotic aldehyde, 2-phenylpropionaldehyde, to the n-1 alcohol, 1-phenylethanol in the absence of cytochrome P450 [Vatsis 2005]; 2 ferricyanide + NADPH -> 2 ferrocyanide + NADP+ + H+ [Yim 2008]; NADPH-cytochrome P450 reductase interacts with heme oxygenase-1 [Huber III 2009]; NADPH + 5-cyano-2,3-di-p-tolyltetrazolium chloride -> NADP+ + (5-cyano-2,3-di-p-tolyltetrazolium chloride) formazan (product: formazan is fluorescent) [Kim 2009]; NADPH + H+ + 2 oxidized cytochrome c -> NADP+ + 2 reduced cytochrome c [Hamdane 2009]; NADPH + H+ + 2 oxidized cytochrome P450 2B4 -> NADP+ + 2 reduced cytochrome P450 2B4 [Hamdane 2009]; cytochrome c is the most popular electron acceptor, several dyes and electron acceptors are also in use: dichlorophenol indophenol, ferricyanide and tetrazoliums [Guengerich 2009]; NADPH + H+ + oxidized cytochrome c -> NADP+ + reduced cytochrome c [Guengerich 2009, Huang 2015a]; NADPH + H+ + oxidized 3-(4,5-dimethylthiazol-2-yl)-2,5-diphenyltetrazolium bromide -> NADP+ + reduced 3-(4,5-dimethylthiazol-2-yl)-2,5-diphenyltetrazolium bromide [Jang 2010]; 2 ferricytochrome P450 + NADPH -> 2 ferrocytochrome P450 + NADP+ + H+ (CPR shuttles electrons from NADPH through the FAD and FMN-coenzymes into the iron of the prosthetic heme-group of the cytochrome P450) [Laursen 2011]; 2 ferricytochrome P450 + NADPH -> 2 ferrocytochrome P450 + NADP+ + H+ [Flueck 2009]; NADPH + H+ + oxidized 2,6-dichlorophenolindophenol -> NADP+ + reduced 2,6-dichlorophenolindophenol [Gray 2010]; NADPH + H+ + oxidized menadione -> NADP+ + reduced menadione [Gray 2010]; 2,4,6-trinitrophenol, 2,4-dinitrophenol, 2,6-dinitrotoluene, 1,2-dinitrobenzene, 1,4-dinitrobenzene, 2,4-dinitrobenzoic acid, 3,5-dinitrobenzoic acid, 2-nitrotoluene, 2-nitrobenzonitrile, 4-nitrotoluene and 4-nitrobenzaldehyde are not subject to denitration by the enzyme [Shinkai 2016]; NADPH + H+ + 2,4,6-trinitrotoluene -> NADP+ + nitrite + ? [Shinkai 2016]; NADPH + H+ + 4-nitroso-2,6-dinitrotoluene -> NADP+ + 4-hydroxyamino-2,6-dinitrotoluene [Shinkai 2016]; NADPH + H+ + ferricytochrome c -> NADP+ + ferrocytochrome c [Dai 2015]; + NADPH + H+ -> ? + NADP+ [Nemeikaite-Ceniene 2020]; 1,4-dioxo-2-(trifluoromethyl)-1lambda5,4lambda5-quinoxaline + NADPH + H+ -> ? + NADP+ [Nemeikaite-Ceniene 2020]; 1,4-dioxo-7-(trifluoromethoxy)-1lambda5,2,4lambda5-benzotriazin-3-amine + NADPH + H+ -> ? + NADP+ [Nemeikaite-Ceniene 2020]
Substrates and products in Rattus norvegicus: 1-oxo-1lambda5,2,4-benzotriazine + NADPH + H+ -> ? + NADP+ [Nemeikaite-Ceniene 2020]; 3-amino-1,4-dioxo-1lambda5,4lambda5-quinoxaline-2-carbonitrile + NADPH + H+ -> ? + NADP+ [Nemeikaite-Ceniene 2020]; methyl (1,4-dioxo-1lambda5,2,4lambda5-benzotriazin-3-yl)carbamate + NADPH + H+ -> ? + NADP+ [Nemeikaite-Ceniene 2020]; N-(1,4-dioxo-1lambda5,2,4lambda5-benzotriazin-3-yl)-1,1,1-trifluoromethanesulfonamide + NADPH + H+ -> ? + NADP+ [Nemeikaite-Ceniene 2020]; N-(1,4-dioxo-1lambda5,2,4lambda5-benzotriazin-3-yl)acetamide + NADPH + H+ -> ? + NADP+ [Nemeikaite-Ceniene 2020]; N-(1,4-dioxo-1lambda5,2,4lambda5-benzotriazin-3-yl)methanesulfonamide + NADPH + H+ -> ? + NADP+ [Nemeikaite-Ceniene 2020]; N-(1-oxo-1lambda5,2,4-benzotriazin-3-yl)acetamide + NADPH + H+ -> ? + NADP+ [Nemeikaite-Ceniene 2020]; tirapazamine + NADPH + H+ -> 1,2,4-benzotriazin-3-amine + 1-oxo-1lambda5,2,4-benzotriazin-3-amine + NADP+ [Nemeikaite-Ceniene 2020]; 2 oxidized nitroblue tetrazolium + NADPH -> 2 reduced nitroblue tetrazolium + NADP+ + H+ [Park 2017]
Cofactors in Rattus norvegicus: FAD [Kurzban 1990, Teschke 1974, Omura 1970, Hara 1985, McGuire 1998, Shen 1989, Shen 2000, Mast 2009, Hamdane 2009, Inaoka 2008, Grinkova 2010, Jang 2010, Laursen 2011, Flueck 2009, Gray 2010, Iyanagi 2012, Xia 2011, Shinkai 2016, Huang 2015a, Dai 2015, Park 2017]; FMN [Kurzban 1990, McGuire 1998, Shen 1989, Shen 2000, Mast 2009, Hamdane 2009, Inaoka 2008, Grinkova 2010, Jang 2010, Laursen 2011, Flueck 2009, Gray 2010, Iyanagi 2012, Xia 2011, Shinkai 2016, Huang 2015a, Dai 2015, Park 2017]; NADPH [Vibet 1990, Benveniste 1989, Ardies 1987, Takahashi 1986, Crankshaw 1979, Golf 1974, Omura 1970, McGuire 1998, Shen 2000, Kutty 1987, Vatsis 2005, Bonina 2005, Higashimoto 2006, Yim 2006, Grinkova 2010, Jang 2010, Laursen 2011, Flueck 2009, Gray 2010, Iyanagi 2012, Kenaan 2011, Park 2017]; FAD (ratio FAD : FMN 1 : 1) [Ardies 1987, Crankshaw 1979, Yasukochi 1976a, Masters 1975]; FMN (ratio FAD : FMN 1 : 1) [Ardies 1987, Crankshaw 1979, Yasukochi 1976a, Masters 1975]; NADPH (not replaceable by NADH) [Teschke 1974]; NADH (less effective than NADPH) [Omura 1970]; FMN (riboflavin-deficient microsomes: 40-66% of that of the control microsomes) [Hara 1985]; FAD accepts a hydride ion from NADPH, and reduced FAD donates electrons to FMN, which in turn transfers electrons to the heme center of cytochrome P450 or NOS oxygenase domain. The FAD and FMN domains are connected by a flexible hinge region, which spans 12 residues from Gly232 to Arg243. The amino acids of the connecting domain are interspersed with the FNR-like domain, (residues 244-266 and 326-450 in rat CYPOR numbering). The connecting domain, composed mainly of alpha-helices, is tightly bound to the FNR-like domain, and together they form the FAD domain, electron transfer mechanism, structure, and redox potentials of the individual redox couples of FAD and FMN of CYPOR, overview [Iyanagi 2012]; the ribityl-nicotinamide moiety of NADP+ rotates, and the nicotinamide ring is stacked on the re-side of the flavin ring poised to transfer hydride ion to the N5 atom of FAD. the AMP-PPi portion of NADP+ binds to the enzyme in the same manner as that observed in the structures of wild-type and W677X, the nicotinamide moiety adopts a very different conformation the AMP-PPi portion of NADP+ binds to the enzyme in the same manner as that observed in the structures of wild-type and W677X, the nicotinamide moiety adopts a very different conformation [Xia 2011]; NADPH (nicotinamide binding is regulated by the Asp632 loop) [Xia 2011]
Activators (+) in Rattus norvegicus: increasing ionic strength, increase in activity [Crankshaw 1979]; in contrast to the inhibitory effects of 2-chloroethyl ethyl sulfide on redox cycling b cytochrome P450 reductase, spontaneous hydrogen peroxide production by the enzyme is stimulated by 2-chloroethyl ethyl sulfide. This response is concentration-dependent in the range of 0.1-10 mM, reaching a maximum at 0.3 mM [Gray 2010]
Inhibitors (-) in Rattus norvegicus: steapsin (brain) [Takahashi 1986]; diphenylene iodonium sulfate (time-dependent and concentration-dependent inhibition of cDNA-expressed liver enzyme as well as aortic and hepatic microsomal enzyme activity) [McGuire 1998]; Tannic acid [Yao 2008]; 2-chloroethyl ethyl sulfide (potent inhibitor) [Gray 2010]
IC50 in Rattus norvegicus: 0.0118 mM for Tannic acid [Yao 2008]; 2.9 mM for 2-chloroethyl ethyl sulfide (in 10 mM phosphate buffer (pH 7.4), at 37°C) [Gray 2010]
KM in Rattus norvegicus: 0.013 mM for cytochrome c [Vibet 1990, Crankshaw 1979]; 0.03 mM for hexadecanal [Takahashi 1986]; 0.21 mM for octanal [Takahashi 1986]; 0.31 mM for 4-nitrobenzaldehyde [Takahashi 1986]; 1.4 mM for 4-Nitroacetophenone [Takahashi 1986]; 2.5 mM for Benzalacetone [Takahashi 1986]; 0.0063 mM for NADPH [Crankshaw 1979]; 0.0131 mM for cytochrome c [Crankshaw 1979]; 7.2 mM for ethanol (microsomal ethanol oxidizing system) [Teschke 1974]; 0.001-0.003 mM for NADPH [McGuire 1998]; 0.0064 mM for NADPH (wild type, cosubstrate cytochrome c) [Shen 1989]; 0.0066 mM for NADPH (native enzyme, liver, cosubstrate cytochrome c) [Shen 1989]; 0.0066 mM for NADPH (Y140D mutant, cosubstrate cytochrome c) [Shen 1989]; 0.0071 mM for NADPH (Y178F mutant, cosubstrate cytochrome c) [Shen 1989]; 0.0078 mM for NADPH (Y140F mutant, cosubstrate cytochrome c) [Shen 1989]; 0.0095 mM for NADPH (Y178D mutant, cosubstrate cytochrome c) [Shen 1989]; 0.0114 mM for NADPH (Y140F/178F double mutant, cosubstrate cytochrome c) [Shen 1989]; 0.0131 mM for cytochrome c (Y140F/178F double mutant) [Shen 1989]; 0.014 mM for cytochrome c (Y178F mutant) [Shen 1989]; 0.0178 mM for cytochrome c (native enzyme, liver) [Shen 1989]; 0.0185 mM for cytochrome c (Y178D mutant) [Shen 1989]; 0.0188 mM for cytochrome c (Y140F mutant) [Shen 1989]; 0.0191 mM for cytochrome c (Y140D mutant) [Shen 1989]; 0.0211 mM for cytochrome c (wild type) [Shen 1989]; 0.000001 mM for NADPH (wild type, cosubstrate FAD, Km below) [Shen 2000]; 0.000001 mM for cytochrome c (wild type, cosubstrate FAD, Km below) [Shen 2000]; 0.00012 mM for NADPH (T491V mutant, cosubstrate FAD) [Shen 2000]; 0.00012 mM for cytochrome c (T491V mutant, cosubstrate FAD) [Shen 2000]; 0.0008 mM for NADPH (G488L mutant, cosubstrate FAD) [Shen 2000]; 0.0008 mM for cytochrome c (G488L mutant, cosubstrate FAD) [Shen 2000]; 0.0015 mM for cytochrome c (W677X mutant, cosubstrate NADPH) [Shen 2000]; 0.0028 mM for cytochrome c (W677Y mutant, cosubstrate NADPH) [Shen 2000]; 0.0041 mM for cytochrome c (R454E mutant, cosubstrate NADPH) [Shen 2000]; 0.0056 mM for cytochrome c (S678X mutant, cosubstrate NADPH) [Shen 2000]; 0.0058 mM for cytochrome c (Y456S mutant, cosubstrate NADPH) [Shen 2000]; 0.0059 mM for cytochrome c (T491V mutant, cosubstrate NADPH) [Shen 2000]; 0.0062 mM for cytochrome c (wild type, cosubstrate NADPH) [Shen 2000]; 0.0063 mM for cytochrome c (C472T mutant, cosubstrate NADPH) [Shen 2000]; 0.0077 mM for cytochrome c (G488L mutant, cosubstrate NADPH) [Shen 2000]
KM in Rattus norvegicus: 0.0078 mM for NADPH (Y456S mutant, cosubstrate FAD) [Shen 2000]; 0.0078 mM for cytochrome c (Y456S mutant, cosubstrate FAD) [Shen 2000]; 0.0085 mM for NADPH (W677X mutant, cosubstrate cytochrome c) [Shen 2000]; 0.0134 mM for NADPH (G488L mutant, cosubstrate cytochrome c) [Shen 2000]; 0.0143 mM for NADPH (W677Y mutant, cosubstrate cytochrome c) [Shen 2000]; 0.0163 mM for NADPH (wild type, cosubstrate cytochrome c) [Shen 2000]; 0.0166 mM for NADPH (R454E mutant, cosubstrate cytochrome c) [Shen 2000]; 0.0199 mM for NADPH (S678X mutant, cosubstrate cytochrome c) [Shen 2000]; 0.0201 mM for NADPH (T491V mutant, cosubstrate cytochrome c) [Shen 2000]; 0.0217 mM for NADPH (C472T mutant, cosubstrate cytochrome c) [Shen 2000]; 0.0251 mM for NADPH (R454E mutant, cosubstrate FAD) [Shen 2000]; 0.0251 mM for cytochrome c (R454E mutant, cosubstrate FAD) [Shen 2000]; 0.0548 mM for NADPH (Y456S mutant, cosubstrate cytochrome c) [Shen 2000]; 0.05 mM for 5-cyano-2,3-ditolyl tetrazolium chloride [Kim 2009]; 0.0027 mM for NADPH (deletion mutant T236/G237/E238/E239) [Hamdane 2009]; 0.003 mM for NADPH (deletion mutant T236/G237) [Hamdane 2009]; 0.0062 mM for NADPH [Hamdane 2009]; 0.0135 mM for cytochrome c (deletion mutant T236/G237) [Hamdane 2009]; 0.015 mM for cytochrome c (deletion mutant T236/G237/E238/E239) [Hamdane 2009]; 0.024 mM for cytochrome c [Hamdane 2009]; 0.0018 mM for oxidized 3-(4,5-dimethylthiazol-2-yl)-2,5-diphenyltetrazolium bromide (mutant enzyme E115A/E116A, using 10 mM oxidized 3-(4,5-dimethylthiazol-2-yl)-2,5-diphenyltetrazolium bromide as substrate, in 20 mM HEPES buffer (pH 7.5), at 25°C) [Jang 2010]; 0.002 mM for ferricytochrome c (wild type enzyme, using 30 mM ferricytochrome c as substrate, in 20 mM HEPES buffer (pH 7.5), at 25°C) [Jang 2010]; 0.0021 mM for oxidized 3-(4,5-dimethylthiazol-2-yl)-2,5-diphenyltetrazolium bromide (mutant enzyme D113A, using 10 mM oxidized 3-(4,5-dimethylthiazol-2-yl)-2,5-diphenyltetrazolium bromide as substrate, in 20 mM HEPES buffer (pH 7.5), at 25°C) [Jang 2010]; 0.0022 mM for oxidized 3-(4,5-dimethylthiazol-2-yl)-2,5-diphenyltetrazolium bromide (wild type enzyme, using 10 mM oxidized 3-(4,5-dimethylthiazol-2-yl)-2,5-diphenyltetrazolium bromide as substrate, in 20 mM HEPES buffer (pH 7.5), at 25°C) [Jang 2010]; 0.0024 mM for ferricytochrome c (mutant enzyme E115A/E116A, using 30 mM ferricytochrome c as substrate, in 20 mM HEPES buffer (pH 7.5), at 25°C) [Jang 2010]; 0.0025 mM for ferricytochrome c (mutant enzyme D113A, using 30 mM ferricytochrome c as substrate, in 20 mM HEPES buffer (pH 7.5), at 25°C) [Jang 2010]
KM in Rattus norvegicus: 0.0026 mM for oxidized 3-(4,5-dimethylthiazol-2-yl)-2,5-diphenyltetrazolium bromide (mutant enzyme D113A, using 30 mM oxidized 3-(4,5-dimethylthiazol-2-yl)-2,5-diphenyltetrazolium bromide as substrate, in 20 mM HEPES buffer (pH 7.5), at 25°C) [Jang 2010]; 0.0026 mM for oxidized 3-(4,5-dimethylthiazol-2-yl)-2,5-diphenyltetrazolium bromide (mutant enzyme E115A/E116A, using 30 mM oxidized 3-(4,5-dimethylthiazol-2-yl)-2,5-diphenyltetrazolium bromide as substrate, in 20 mM HEPES buffer (pH 7.5), at 25°C) [Jang 2010]; 0.0031 mM for oxidized 3-(4,5-dimethylthiazol-2-yl)-2,5-diphenyltetrazolium bromide (wild type enzyme, using 30 mM oxidized 3-(4,5-dimethylthiazol-2-yl)-2,5-diphenyltetrazolium bromide as substrate, in 20 mM HEPES buffer (pH 7.5), at 25°C) [Jang 2010]; 0.0036 mM for ferricytochrome c (mutant enzyme E115A/E116A, using 60 mM ferricytochrome c as substrate, in 20 mM HEPES buffer (pH 7.5), at 25°C) [Jang 2010]; 0.0038 mM for oxidized 3-(4,5-dimethylthiazol-2-yl)-2,5-diphenyltetrazolium bromide (mutant enzyme E115A/E116A, using 60 mM oxidized 3-(4,5-dimethylthiazol-2-yl)-2,5-diphenyltetrazolium bromide as substrate, in 20 mM HEPES buffer (pH 7.5), at 25°C) [Jang 2010]; 0.0039 mM for oxidized 3-(4,5-dimethylthiazol-2-yl)-2,5-diphenyltetrazolium bromide (wild type enzyme, using 60 mM oxidized 3-(4,5-dimethylthiazol-2-yl)-2,5-diphenyltetrazolium bromide as substrate, in 20 mM HEPES buffer (pH 7.5), at 25°C) [Jang 2010]; 0.004 mM for ferricytochrome c (wild type enzyme, using 60 mM ferricytochrome c as substrate, in 20 mM HEPES buffer (pH 7.5), at 25°C) [Jang 2010]; 0.0041 mM for oxidized 3-(4,5-dimethylthiazol-2-yl)-2,5-diphenyltetrazolium bromide (mutant enzyme D113A, using 60 mM oxidized 3-(4,5-dimethylthiazol-2-yl)-2,5-diphenyltetrazolium bromide as substrate, in 20 mM HEPES buffer (pH 7.5), at 25°C) [Jang 2010]; 0.0052 mM for ferricytochrome c (mutant enzyme D113A, using 60 mM ferricytochrome c as substrate, in 20 mM HEPES buffer (pH 7.5), at 25°C) [Jang 2010]; 0.006 mM for ferricytochrome c (mutant enzyme E115A/E116A, using 110 mM ferricytochrome c as substrate, in 20 mM HEPES buffer (pH 7.5), at 25°C) [Jang 2010]; 0.0062 mM for oxidized 3-(4,5-dimethylthiazol-2-yl)-2,5-diphenyltetrazolium bromide (wild type enzyme, using 110 mM oxidized 3-(4,5-dimethylthiazol-2-yl)-2,5-diphenyltetrazolium bromide as substrate, in 20 mM HEPES buffer (pH 7.5), at 25°C) [Jang 2010]; 0.0063 mM for oxidized 3-(4,5-dimethylthiazol-2-yl)-2,5-diphenyltetrazolium bromide (mutant enzyme D113A, using 110 mM oxidized 3-(4,5-dimethylthiazol-2-yl)-2,5-diphenyltetrazolium bromide as substrate, in 20 mM HEPES buffer (pH 7.5), at 25°C) [Jang 2010]

References:
[Kurzban 1990] Kurzban, G.P.; Howarth, J.; Palmer, G.; Strobel, H.W. NADPH-cytochrome P-450 reductase. Physical properties and redox behavior in the absence of the FAD moiety (1990), J. Biol. Chem., 265, 12272-12279.
[Vibet 1990] Vibet, A.; Dintinger, T.; Maboundou, J.C.; Gaillard, J.L.; Divoux, D.; Silberzahn, P. Estrogen synthetase in the horse. Comparison of equine placental and rat liver NADPH-cytrochrome c (P-450) reductase activities (1990), FEBS Lett., 261, 31-34.
[Benveniste 1989] Benveniste, I.; Lesot, A.; Hasenfratz, M.; Durst, F. Immunochemical characterization of NADPH-cytochrome P-450 reductase from Jerusalem artichoke and other higher plants (1989), Biochem. J., 259, 847-853.
[Ardies 1987] Ardies, C.M.; Lasker, J.M.; Bloswick, B.P.; Lieber, C.S. Purification of NADPH:cytochrome c (cytochrome P-450) reductase from hamster liver microsomes by detergent extraction and affinity chromatography (1987), Anal. Biochem., 162, 39-46.
[Takahashi 1986] Takahashi, N.; Saito, T.; Goda, Y.; Tomita, K. Characterization of microsomal NADPH-dependent aldehyde reductase from rat brain (1986), J. Biochem., 99, 513-519.
[Shephard 1983] Shephard, E.A.; Pike, S.F.; Rabin, B.R.; Phillips, I.R. A rapid one-step purification of NADPH-cytochrome c (P-450) reductase from rat liver microsomes (1983), Anal. Biochem., 129, 430-433.
[Crankshaw 1979] Crankshaw, D.L.; Hetnarski, K.; Wilkinson, C.F. Purification and characterization of NADPH--cytochrome c reductase from the midgut of the southern armyworm (Spodoptera eridania) (1979), Biochem. J., 181, 593-605.
[Zimmermann 1978] Zimmermann, J.J.; Kasper, C.B. Immunological and biochemical characterization of nuclear envelope reduced nicotinamide adenine dinucleotide phosphate-cytochrome c oxidoreductase (1978), Arch. Biochem. Biophys., 190, 726-735.
[Yasukochi 1976a] Yasukochi, Y.; Masters, B.S.S. Some properties of a detergent-solubilized NADPH-cytochrome c(cytochrome P-450) reductase purified by biospecific affinity chromatography (1976), J. Biol. Chem., 251, 5337-5344.
[Masters 1975] Masters, B.S.S.; Prough, R.A.; Kamin, H. Properties of the stable aerobic and anaerobic half-reduced states of NADPH-cytochrome c reductase (1975), Biochemistry, 14, 607-613.
[Teschke 1974] Teschke, R.; Hasumura, Y.; Lieber, C.S. Hepatic microsomal ethanol-oxidizing system: solubilization, isolation, and characterization (1974), Arch. Biochem. Biophys., 163, 404-415.
[Betz 1974] Betz, G.; Roper, M.; Tsai, P. Steroid 17,20-lyase from testis microsomes: participation of NADPH cytochrome c reductase (1974), Arch. Biochem. Biophys., 163, 318-323.
[Golf 1974] Golf, S.W.; Graef, V.; Staudinger, H. Solubilization and purification of the NADPH-cytochrome reductase from rat liver microsomes (1974), Hoppe-Seyler's Z. Physiol. Chem., 355, 1063-1069.
[Omura 1970] Omura, T.; Takesue, S. A new method for simultaneous purification of cytochrome b5 and NADPH-cytochrome c reductase from rat liver microsomes (1970), J. Biochem., 67, 249-257.
[Cooper 1980] Cooper, M.B.; Craft, J.A.; Estall, M.R.; Rabin, B.R. Asymmetric distribution of cytochrome P-450 and NADPH-cytochrome P-450 (cytochrome c) reductase in vesicles from smooth endoplasmic reticulum of rat liver (1980), Biochem. J., 190, 737-746.
[Yasukochi 1976b] Yasukochi, Y.; Masters, B.S.S. Tetramer-dimer dissociation in homoglobin and the Bohr effect (1976), J. Biol. Chem., 251, 5537-5544.
[Erecinska 1975] Erecinska, M. Cytochrome c Interaction with membranes, formylated cytochrome c1 (1975), Arch. Biochem. Biophys., 169, 199-208.
[Dialameh 1978] Dialameh, G.H. Isolation and partial purification of cytochrome-P-450 from induced rat liver (1978), Biochem. Biophys. Res. Commun., 81, 19-23.
[Hara 1985] Hara, T.; Taniguchi, M. Relationship between changes in properties and contents of riboflavin derivatives of NADPH-cytochrome P-450 reductase in the liver microsomes of riboflavin-deficient rats (1985), J. Biochem., 97, 473-482.
[Gut 1985] Gut, J.; Kawato, S.; Cherry, R.J.; Winterhalter, K.H.; Richter, C. Lipid peroxidation decreases the rotational mobility of cytochrome P-450 in rat liver microsomes (1985), Biochim. Biophys. Acta, 817, 217-228.
[Lindeskog 1986] Lindeskog, P.; Haaparanta, T.; Norgard, M.; Glaumann, H.; Hansson, T.; Gustafsson J. Isolation of rat intestinal microsomes: Partial characterisation of mucosal cytochrome P-450 (1986), Arch. Biochem. Biophys., 244, 492-501.
[Balvers 1993] Balvers, W.G.; Boersma, M.G.; Vervoort, J.; Ouwehand, A.; Rietjens, I.M.C.M. A specific interaction between NADPH-cytochrome reductase and phosphatidylserine and phosphatidylinositol (1993), Eur. J. Biochem., 218, 1021-1029.
[McGuire 1998] McGuire, J.J.; Anderson, D.J.; McDonald, B.J.; Narayanasami, R.; Bennett, B.M. Inhibition of NADPH-Cytochrome P450 Reductase and Glyceryl Trinitrate Biotransformation by Diphenyleneiodonium Sulfate (1998), Biochem. Pharmacol., 56, 881-893.
[Shen 1989] Shen, A.L.; Porter, T.D.; Wilson, T.E.; Kasper, C.B. Structural analysis of the FMN binding domain of NADPH-cytochrome P-450 oxidoreductase by site-directed mutagenesis (1989), J. Biol. Chem., 264, 7584-7589.
[Shen 2000] Shen, A.L.; Kasper, C.B. Differential contributions of NADPH-Cytochrome P450 oxidoreductase FAD binding site residues to flavin binding and catalysis (2000), J. Biol. Chem., 275, 41087-41091.
[Kutty 1987] Kutty, R.K.; Maines, M.D. Characterization of an NADH-dependent haem-degrading system in ox heart mitochondria (1987), Biochem. J., 246, 467-474.
[Vatsis 2005] Vatsis, K.P.; Coon, M.J. Oxidative aldehyde deformylation catalyzed by NADPH-cytochrome P450 reductase and the flavoprotein domain of neuronal nitric oxide synthase (2005), Biochem. Biophys. Res. Commun., 337, 1107-1111.
[Bonina 2005] Bonina, T.A.; Gilep, A.A.; Estabrook, R.W.; Usanov, S.A. Engineering of proteolytically stable NADPH-cytochrome P450 reductase (2005), Biochemistry, 70, 357-365.
[Higashimoto 2006] Higashimoto, Y.; Sato, H.; Sakamoto, H.; Takahashi, K.; Palmer, G.; Noguchi, M. The reactions of heme- and verdoheme-heme oxygenase-1 complexes with FMN-depleted NADPH-cytochrome P450 reductase. Electrons required for verdoheme oxidation can be transferred through a pathway not involving FMN (2006), J. Biol. Chem., 281, 31659-31667.
[Yim 2006] Yim, S.K.; Jung, H.C.; Pan, J.G.; Kang, H.S.; Ahn, T.; Yun, C.H. Functional expression of mammalian NADPH-cytochrome P450 oxidoreductase on the cell surface of Escherichia coli (2006), Protein Expr. Purif., 49, 292-298.
[Higashimoto 2008] Higashimoto, Y.; Sugishima, M.; Sato, H.; Sakamoto, H.; Fukuyama, K.; Palmer, G.; Noguchi, M. Mass spectrometric identification of lysine residues of heme oxygenase-1 that are involved in its interaction with NADPH-cytochrome P450 reductase (2008), Biochem. Biophys. Res. Commun., 367, 852-858.
[Huber 2007] Huber, W.J.; Backes, W.L. Expression and characterization of full-length human heme oxygenase-1: the presence of intact membrane-binding region leads to increased binding affinity for NADPH cytochrome P450 reductase (2007), Biochemistry, 46, 12212-12219.
[Cherala 2007] Cherala, G.; Shapiro, B.H.; Dmello, A.P. Effect of perinatal low protein diets on the ontogeny of select hepatic cytochrome p450 enzymes and cytochrome p450 reductase in the rat (2007), Drug Metab. Dispos., 35, 1057-1063.
[Yao 2008] Yao, H.T.; Chang, Y.W.; Lan, S.J.; Yeh, T.K. The inhibitory effect of tannic acid on cytochrome P450 enzymes and NADPH-CYP reductase in rat and human liver microsomes (2008), Food Chem. Toxicol., 46, 645-653.
[Wang 2008] Wang, Y.; Gray, J.P.; Mishin, V.; Heck, D.E.; Laskin, D.L.; Laskin, J.D. Role of cytochrome P450 reductase in nitrofurantoin-induced redox cycling and cytotoxicity (2008), Free Radic. Biol. Med., 44, 1169-1179.
[Yim 2008] Yim, S.K.; Jung, H.C.; Yun, C.H.; Pan, J.G. Functional expression in Bacillus subtilis of mammalian NADPH-cytochrome P450 oxidoreductase and its spore-display (2008), Protein Expr. Purif., 63, 5-11.
[Mast 2009] Mast, N.; Liao, W.L.; Pikuleva, I.A.; Turko, I.V. Combined use of mass spectrometry and heterologous expression for identification of membrane-interacting peptides in cytochrome P450 46A1 and NADPH-cytochrome P450 oxidoreductase (2009), Arch. Biochem. Biophys., 483, 81-89.
[Hall 2009] Hall, C.N.; Keynes, R.G.; Garthwaite, J. Cytochrome P450 oxidoreductase participates in nitric oxide consumption by rat brain (2009), Biochem. J., 419, 411-418.
[Huber III 2009] Huber III, W.J.; Scruggs, B.A.; Backes, W.L. C-Terminal membrane spanning region of human heme oxygenase-1 mediates a time-dependent complex formation with cytochrome P450 reductase (2009), Biochemistry, 48, 190-197.
[Kim 2009] Kim, D.H.; Yim, S.K.; Kim, K.H.; Ahn, T.; Yun, C.H. Continuous spectrofluorometric and spectrophotometric assays for NADPH-cytochrome P450 reductase activity using 5-cyano-2,3-ditolyl tetrazolium chloride (2009), Biotechnol. Lett., 31, 271-275.
[Hamdane 2009] Hamdane, D.; Xia, C.; Im, S.C.; Zhang, H.; Kim, J.J.; Waskell, L. Structure and function of an NADPH-cytochrome P450 oxidoreductase in an open conformation capable of reducing cytochrome P450 (2009), J. Biol. Chem., 284, 11374-11384.
[Guengerich 2009] Guengerich, F.P.; Martin, M.V.; Sohl, C.D.; Cheng, Q. Measurement of cytochrome P450 and NADPH-cytochrome P450 reductase (2009), Nat. Protoc., 4, 1245-1251.
[Inaoka 2008] Inaoka, Y.; Yazawa, T.; Mizutani, T.; Kokame, K.; Kangawa, K.; Uesaka, M.; Umezawa, A.; Miyamoto, K. Regulation of P450 oxidoreductase by gonadotropins in rat ovary and its effect on estrogen production (2008), Reprod. Biol. Endocrinol., 6, 62.
[Grinkova 2010] Grinkova, Y.V.; Denisov, I.G.; Sligar, S.G. Functional reconstitution of monomeric CYP3A4 with multiple cytochrome P450 reductase molecules in Nanodiscs (2010), Biochem. Biophys. Res. Commun., 398, 194-198.
[Jang 2010] Jang, H.H.; Jamakhandi, A.P.; Sullivan, S.Z.; Yun, C.H.; Hollenberg, P.F.; Miller, G.P. Beta sheet 2-alpha helix C loop of cytochrome P450 reductase serves as a docking site for redox partners (2010), Biochim. Biophys. Acta, 1804, 1285-1293.
[Laursen 2011] Laursen, T.; Jensen, K.; Moller, B.L. Conformational changes of the NADPH-dependent cytochrome P450 reductase in the course of electron transfer to cytochromes P450 (2011), Biochim. Biophys. Acta, 1814, 132-138.
[Flueck 2009] Flueck, C.E.; Mullis, P.E.; Pandey, A.V. Modeling of human P450 oxidoreductase structure by in silico mutagenesis and MD simulation (2009), Mol. Cell. Endocrinol., 313, 17-22.
[Gray 2010] Gray, J.P.; Mishin, V.; Heck, D.E.; Laskin, D.L.; Laskin, J.D. Inhibition of NADPH cytochrome P450 reductase by the model sulfur mustard vesicant 2-chloroethyl ethyl sulfide is associated with increased production of reactive oxygen species (2010), Toxicol. Appl. Pharmacol., 247, 76-82.
[Iyanagi 2012] Iyanagi, T.; Xia, C.; Kim, J.J. NADPH-cytochrome P450 oxidoreductase: prototypic member of the diflavin reductase family (2012), Arch. Biochem. Biophys., 528, 72-89.
[Kenaan 2011] Kenaan, C.; Zhang, H.; Shea, E.V.; Hollenberg, P.F. Uncovering the role of hydrophobic residues in cytochrome P450-cytochrome P450 reductase interactions (2011), Biochemistry, 50, 3957-3967.
[Xia 2011] Xia, C.; Hamdane, D.; Shen, A.L.; Choi, V.; Kasper, C.B.; Pearl, N.M.; Zhang, H.; Im, S.C.; Waskell, L.; Kim, J.J. Conformational changes of NADPH-cytochrome P450 oxidoreductase are essential for catalysis and cofactor binding (2011), J. Biol. Chem., 286, 16246-16260.
[Shinkai 2016] Shinkai, Y.; Nishihara, Y.; Amamiya, M.; Wakayama, T.; Li, S.; Kikuchi, T.; Nakai, Y.; Shimojo, N.; Kumagai, Y. NADPH-cytochrome P450 reductase-mediated denitration reaction of 2,4,6-trinitrotoluene to yield nitrite in mammals (2016), Free Radic. Biol. Med., 91, 178-187 .
[Huang 2015a] Huang, R.; Zhang, M.; Rwere, F.; Waskell, L.; Ramamoorthy, A. Kinetic and structural characterization of the interaction between the FMN binding domain of cytochrome P450 reductase and cytochrome c (2015), J. Biol. Chem., 290, 4843-4855 .
[Dai 2015] Dai, Y.; Zhen, J.; Zhang, X.; Zhong, Y.; Liu, S.; Sun, Z.; Guo, Y.; Wu, Q. Analysis of the complex formation, interaction and electron transfer pathway between the open conformation of NADPH-cytochrome P450 reductase and aromatase (2015), Steroids, 101, 116-124 .
[Nemeikaite-Ceniene 2020] Nemeikaite-Ceniene, A.; Sarlauskas, J.; Miseviciene, L.; Maroziene, A.; Jonusiene, V.; Lesanavicius, M.; Cenas, N. Aerobic cytotoxicity of aromatic N-oxides the role of NAD(P)H quinone oxidoreductase (NQO1) (2020), Int. J. Mol. Sci., 21, 8754 .
[Park 2017] Park, H.G.; Lim, Y.R.; Han, S.; Jeong, D.; Kim, D. Enhanced purification of recombinant rat NADPH-P450 reductase by using a hexahistidine-tag (2017), J. Microbiol. Biotechnol., 27, 983-989 .